# Fur - Listeriaceae

Organism: Listeriaceae
Source: RegPrecise 3
Regulator type: Transcription factor
Regulation mode: repressor (activator)
Genomes: Listeria monocytogenes EGD-e (30 genes); Listeria innocua Clip11262 (30 genes); Listeria welshimeri serovar 6b str. SLCC5334 (25 genes); Listeria seeligeri serovar 1/2b str. SLCC3954 (24 genes)
Most common sites: AATGATAATCATTATCAAT, AACGATAATGAAAATCATT, AATGAAAATCATTTTCAAT, AATGATAATGATGATAATT, GGTGATAATCATTCTCAAT, ATTGATAATTATTATCACT

Regulated gene orthologs, most conserved first:
- fhuA (Ferrichrome-binding periplasmic protein precursor (TC 3.A.1.14.3)): 4 of 4 genomes (lmo1959, lin2073, lwe1985, lse_1946)
- fhuB (Ferrichrome transport system permease protein FhuB (TC 3.A.1.14.3)): 4 of 4 genomes (lmo1958, lin2072, lwe1984, lse_1945)
- fhuG (Ferrichrome transport system permease protein FhuG): 4 of 4 genomes (lmo1957, lin2071, lwe1983, lse_1944)
- isdC (Haem uptake protein IsdC): 4 of 4 genomes (lmo2186, lin2290, lwe2203, lse_2166)
- isdA (Cell surface protein IsdA, transfers heme from hemoglobin to apo-IsdC): 4 of 4 genomes (lmo2185, lin2289, lwe2202, lse_2165)
- isdE (Heme ABC transporter, haem-binding protein IsdE): 4 of 4 genomes (lmo2184, lin2288, lwe2201, lse_2164)
- isdF (Heme ABC transporter, permease component IsdF): 4 of 4 genomes (lmo2183, lin2287, lwe2200, lse_2163)
- ABC-type cobalamin/Fe3+-siderophores transport systems, ATPase components (Heme transporter analogous to IsdDEF, ATP-binding protein): 4 of 4 genomes (lmo2182, lin2286, lwe2199, lse_2162)
- srtB (Sortase, SrtB family): 4 of 4 genomes (lmo2181, lin2285, lwe2198, lse_2161)
- fepB (Ferrichrome-binding periplasmic protein precursor (TC 3.A.1.14.3)): 4 of 4 genomes (lmo0541, lin0545, lwe0511, lse_0455)
- isdG (Heme-degrading cytoplasmic oxygenase IsdG): 4 of 4 genomes (lmo0484, lin0487, lwe0452, lse_0393)
- katG (Catalase (EC 1.11.1.6)): 4 of 4 genomes (lmo2785, lin2920, lwe2731, lse_2685)
- dps (Iron-binding ferritin-like antioxidant protein / Ferroxidase (EC 1.16.3.1)): 4 of 4 genomes (lmo0943, lin0942, lwe0921, lse_0840)
- fur (Transcriptional regulator for iron transport and metabolism, Fur family): 4 of 4 genomes (lmo1956, lin2070, lwe1982, lse_1943)
- lmo2261 (PaaD-like protein (DUF59) involved in Fe-S cluster assembly): 4 of 4 genomes (lmo2261, lin2362, lwe2276, lse_2240)
- lmo2260 (Acetyltransferase, GNAT family): 4 of 4 genomes (lmo2260, lin2361, lwe2275, lse_2239)
- fepB2 (Ferrichrome-binding periplasmic protein precursor (TC 3.A.1.14.3)): 4 of 4 genomes (lmo2431, lin2525, lwe2378, lse_2331)
- fepD2 (Ferrichrome transport system permease protein (TC 3.A.1.14.3)): 4 of 4 genomes (lmo2430, lin2524, lwe2377, lse_2330)
- fepC2 (Ferrichrome transport ATP-binding protein (TC 3.A.1.14.3)): 4 of 4 genomes (lmo2429, lin2523, lwe2376, lse_2329)
- feoA (Ferrous iron transport protein A): 4 of 4 genomes (lmo2104, lin2208, lwe2125, lse_2094)
- feoB (Ferrous iron transport protein B): 4 of 4 genomes (lmo2105, lin2209, lwe2126, lse_2095)
- porA (Pyruvate-flavodoxin oxidoreductase (EC 1.2.7.-)): 4 of 4 genomes (lmo0829, lin0824, lwe0820, lse_0729)
- fhuC (Ferrichrome transport ATP-binding protein FhuC (TC 3.A.1.14.3)): 4 of 4 genomes (lmo1960, lin2074, lwe1986, lse_1947)
- PF07992 (Thioredoxin reductase (EC 1.8.1.9)): 4 of 4 genomes (lmo1961, lin2075, lwe1987, lse_1948)
- COG0635 (Oxygen-independent coproporphyrinogen III oxidase, putative): 3 of 4 genomes (lmo1476, lin1513, lwe1491)
- efeU (Ferrous iron transport permease EfeU): 2 of 4 genomes (lmo0365, lin0384)
- efeO (Ferrous iron transport periplasmic protein EfeO): 2 of 4 genomes (lmo0366, lin0385)
- efeB (Ferrous iron transport peroxidase EfeB): 2 of 4 genomes (lmo0367, lin0386)
- lmo0362 (Twin-arginine translocation protein TatA): 2 of 4 genomes (lmo0362, lin0381)
- lmo0361 (Twin-arginine translocation protein TatC): 2 of 4 genomes (lmo0361, lin0380)

Biological process: Iron homeostasis
Effector: Iron ion, (Fe2+)
Regulator family: FUR
